EC 3.1.3.96: pseudouridine 5'-phosphatase (BRENDA)

Protein:
- Homo sapiens [Preumont 2010]

Natural substrates and products:
- pseudouridine 5'-phosphate + H2O -> pseudouridine + phosphate; Homo sapiens [Preumont 2010]

Substrates and products:
- pseudouridine 5'-phosphate + H2O -> pseudouridine + phosphate (catalytic efficiency with 3'-AMP, fructose 1,6-bisphosphate, fructose 6-phosphate, 5'-UMP or FMN is less than 1% compared to pseudouridine 5'-phosphate); Homo sapiens [Preumont 2010]

Metals and ions:
- Mg2+ (required for activity); Homo sapiens [Preumont 2010]

Inhibitors (-):
- not inhibited by 5'-UMP at a concentration of 0.3 mM, 1-methylpseudouridine barely inhibits, no inhibition with uridine and adenosine; Homo sapiens [Preumont 2010]
- Ca2+; Homo sapiens [Preumont 2010]
- pseudouridine; Homo sapiens [Preumont 2010]
- vanadate; Homo sapiens [Preumont 2010]

KM:
- 0.00038 mM for pseudouridine 5'-phosphate (pH 7.1, 30°C); Homo sapiens [Preumont 2010]

kcat:
- 1.6 s-1 for pseudouridine 5'-phosphate (pH 7.1, 30°C); Homo sapiens [Preumont 2010]

kcat/KM:
- 4184 mM-1 s-1 for pseudouridine 5'-phosphate (pH 7.1, 30°C); Homo sapiens [Preumont 2010]

Function:
- malfunction (X-linked ichthyosis patients harbour a combined deletion of the STS gene (the X-linked ichthyosis gene) and the HDHD1 gene); Homo sapiens [Preumont 2010]

Source tissue:
- erythrocyte (pseudouridine-5'-phosphatase activity is 1.5-fold higher in erythrocytes from women compared with men); Homo sapiens [Preumont 2010]

Molecular weight:
- 26000 Da (gel filtration); Homo sapiens [Preumont 2010]

pH optimum:
- 7.1 (assay at); Homo sapiens [Preumont 2010]

Temperature optimum:
- 30 °C (assay at); Homo sapiens [Preumont 2010]

Purification:
- partial; Homo sapiens [Preumont 2010]

Names used:
- 5'-PsiMPase; Homo sapiens [Preumont 2010]
- haloacid dehalogenase-like hydrolase domain-containing 1; Homo sapiens [Preumont 2010]
- HDHD1; Homo sapiens [Preumont 2010]
- pseudouridine 5'-monophosphatase; Homo sapiens [Preumont 2010]

References:
[Preumont 2010] Preumont, A.; Rzem, R.; Vertommen, D.; Van Schaftingen, E. HDHD1, which is often deleted in X-linked ichthyosis, encodes a pseudouridine-5-phosphatase (2010), Biochem. J., 431, 237-244.